Reaction: Mescaline + S-Adenosyl-L-methionine <=> N-Methylmescaline + S-Adenosyl-L-homocysteine
KEGG reaction R13735

Equation:
Mescaline + S-Adenosyl-L-methionine <=> N-Methylmescaline + S-Adenosyl-L-homocysteine
